Organism: Homo sapiens

Regulation collected from pathway and interaction resources:
1. HNF4A (Hepatocyte nuclear factor 4-alpha) induces transcription of [this gene product] [TransmiR; PMID 20842632, 21241755, 25422324]
2. CEBPA (CCAAT/enhancer-binding protein alpha) induces transcription of [this gene product] [TransmiR; PMID 20842632, 26933995]
3. FOXA2 (Hepatocyte nuclear factor 3-beta) induces transcription of [this gene product] [TransmiR; PMID 19617899, 20842632]
4. HNF1A (Hepatocyte nuclear factor 1-alpha) induces transcription of [this gene product] [TransmiR; PMID 19617899, 20842632]
5. PPARG (Peroxisome proliferator-activated receptor gamma) induces transcription of [this gene product] [TransmiR; PMID 23703729, 27109478]
6. CXADR (Coxsackievirus and adenovirus receptor) represses transcription of [this gene product] [TransmiR; PMID 22815988]
7. FOXA1 (Hepatocyte nuclear factor 3-alpha) regulates transcription of [this gene product] [TransmiR; PMID 19617899]
8. MYC (Myc proto-oncogene protein) represses transcription of [this gene product] [TransmiR; PMID 24038073]
9. NCOR1 (Nuclear receptor corepressor 1) represses transcription of [this gene product] [TransmiR; PMID 23703729]
10. NCOR2 (Nuclear receptor corepressor 2) represses transcription of [this gene product] [TransmiR; PMID 23703729]
11. NR1H4 (Bile acid receptor) induces transcription of [this gene product] [TransmiR; PMID 26302777]
12. ONECUT1 (Hepatocyte nuclear factor 6) induces transcription of [this gene product] [TransmiR; PMID 26825606]
13. PTPN1 (Tyrosine-protein phosphatase non-receptor type 1) represses transcription of [this gene product] [TransmiR; PMID 22807119]
14. RXRA (Retinoic acid receptor RXR-alpha) induces transcription of [this gene product] [TransmiR; PMID 23703729]
15. SUV39H1 (Histone-lysine N-methyltransferase SUV39H1) represses transcription of [this gene product] [TransmiR; PMID 23703729]
16. TGFB1 (Transforming growth factor beta-1 proprotein) represses transcription of [this gene product] [TransmiR; PMID 25909171]

Target: hsa-miR-122a;hsa-miR-122
Identifier: MIMAT0000421